Heme O biosynthesis in Staphylococcus aureus (strain USA300 / TCH1516)

Class: Porphyrin-containing compound metabolism

Sub-pathway: heme O from protoheme
Step 1 of 1: Protoheme IX farnesyltransferase, gene ctaB (USA300HOU_1054), UniProt A8Z1Q1, EC 2.5.1.141
  heme b + (2E,6E)-farnesyl diphosphate + H2O = Fe(II)-heme o + diphosphate [RHEA:28070]
  Location: Cell membrane; Multi-pass membrane protein
  Evidence for the pathway: by sequence model
